3,7-dimethyluric acid
Mus musculus, Comparative Toxicogenomics Database, MeSH C066065

Effects on cell and tissue processes:
- [Diquat affects urate metabolic process] which results in decreased abundance of 3,7-dimethyluric acid, in Kidney (PMID 36851058)
